ModelSEED biochemistry: reactions without an EC number (Primary Database) (part 101 of 108)

21104 reactions.

GDP-mannose + [alpha-D-Man-(1->3)-alpha-D-Man-(1->2)-alpha-D-Man-(1->2)-alpha-D-Man-(1->2)-alpha-D-Man-(1->3)]n-alpha-D-Man-(1->3)-alpha-D-Man-(1->3)-alpha-D-Man-(1->3)-alphaGlcNAc-PP-Und <=> GDP + H+ + alpha-D-Man-(1->2)-[alpha-D-Man-(1->3)-alpha-D-Man-(1->2)-alpha-D-Man-(1->2)-alpha-D-Man-(1->2)-alpha-D-Man-(1->3)]n-alpha-D-Man-(1->3)-alpha-D-Man-(1->3)-alpha-D-Man-(1->3)-alphaGlcNAc-PP-Und
  unnamed reaction, rxn59073; MetaCyc RXN-22281; not balanced as written (MI:H:1/O:1)
6 H+ + 6 Decaprenol phosphate + (Araf)64(Galf)30-Rha-GlcNAc-P-P-C50 => 6 decaprenylphosphoryl-beta-D-arabinofuranose + mycobacterial arabinogalactan containing linear arabinofuran
  unnamed reaction, rxn59074; MetaCyc RXN-11092; not balanced as written (MI:C:-135/H:-216/O:-108)
NAD + Xylitol <=> NADH + H+ + D-Xylose
  unnamed reaction, rxn59075; MetaCyc RXN-22818
2 beta-D-GlcNAc-(1->2)-alpha-L-Rha-(1->2)-alpha-L-Rha-(1->4)-alpha-D-Glc-(1->3)-alpha-D-GalNAc-PP-Und <=> H+ + Bactoprenyl diphosphate + Escherichia coli serotype O:51/Salmonella enterica serotype O:57 O antigen
  unnamed reaction, rxn59076; MetaCyc RXN-22212; not balanced as written (MI:C:34/H:55/N:2/O:23/R:1)
H+ + Sarcosine + ETF-Oxidized + THF-GLU-N <=> Glycine + ETF-Reduced
  unnamed reaction, rxn59077; MetaCyc RXN-22741; not balanced as written (MI:C:-20/H:-22/N:-7/O:-5/R:-1)
NADP + ursodeoxycholate methyl ester <=> NADPH + H+ + 7-oxolithocholate methyl ester
  unnamed reaction, rxn59078; dG'0 2.2 +/- 0.4 kcal/mol (eQuilibrator); MetaCyc RXN-20668
NADP + Myxochelin A <=> NADPH + H+ + myxochelin aldehyde intermediate
  unnamed reaction, rxn59079; dG'0 6.9 +/- 0.3 kcal/mol (eQuilibrator); MetaCyc RXN-23314
O2 + 2-Oxoglutarate + Protein-N-Nprime-omega-dimethyl-arginine <=> CO2 + Succinate + Formaldehyde + Cytochrome-c-N-O-methyl-arginines
  unnamed reaction, rxn59080; MetaCyc RXN-20591
NAD + CoA + Hydroxypyruvate <=> NADH + CO2 + glycolyl-CoA
  unnamed reaction, rxn59081; MetaCyc RXN-21229
H+ + Feruloyl-CoA + feruloyl diketide <=> CoA + CO2 + Curcumin
  unnamed reaction, rxn59082; MetaCyc RXN-21155
Pyridoxal phosphate + BCCP-monomers <=> H2O + H+ + N(6)-(pyridoxal phosphate)-L-lysine residue
  unnamed reaction, rxn59083; MetaCyc RXN3O-9962
ATP + lipid A disaccharide (H. pylori) <=> ADP + H+ + lipid IVA (H. pylori)
  unnamed reaction, rxn59084; dG'0 -2.6 +/- 0.4 kcal/mol (eQuilibrator); MetaCyc RXN2DNV-3
NAD + PGA2 => NADH + H+ + 15-dehydro-prostaglandin A2
  unnamed reaction, rxn59085; dG'0 6.4 +/- 0.3 kcal/mol (eQuilibrator); MetaCyc RXN-22265
TRHL + 2 Cytochromes-C-Oxidized <=> 2 H+ + 2 Cytochromes-C-Reduced + 3'-keto-alpha,alpha-trehalose
  unnamed reaction, rxn59086; MetaCyc RXN-22802
UDP-N-acetyl-D-mannosamine + alpha-L-Rha-(1->2)-alpha-L-Rha-(1->2)-alpha-D-Gal-(1->3)-alpha-D-GlcNAc-PP-Und <=> UDP + H+ + beta-D-ManNAc-(1->2)-alpha-L-Rha-(1->2)-alpha-L-Rha-(1->2)-alpha-D-Gal-(1->3)-alpha-D-GlcNAc-PP-Und
  unnamed reaction, rxn59087; dG'0 -2.1 +/- 0.5 kcal/mol (eQuilibrator); MetaCyc RXN-22192
keto-D-tagatose 1-phosphate <=> D-tagatofuranose 1-phosphate
  unnamed reaction, rxn59088; dG'0 -1.1 +/- 0.2 kcal/mol (eQuilibrator); MetaCyc RXN-22722
NAD + Xylitol 5-phosphate <=> NADH + H+ + D-Xylulose5-phosphate
  unnamed reaction, rxn59089; dG'0 6.1 +/- 0.5 kcal/mol (eQuilibrator); MetaCyc RXN-23378
H2O + N-propanoyl-gamma-L-glutamyl-L-orornithine-delta-lactam <=> Propionate + gamma-L-glutamyl-L-orornithine-delta-lactam
  unnamed reaction, rxn59090; dG'0 -2.4 +/- 0.7 kcal/mol (eQuilibrator); MetaCyc RXN-20039
H2O + a plasminogen <=> Plasmins + Peptides-holder
  unnamed reaction, rxn59091; MetaCyc 3.4.23.48-RXN; not balanced as written (CPDFORMERROR)
O2 + 2-Oxoglutarate + demethoxysulfazecin => CO2 + Succinate + demethylsulfazecin
  unnamed reaction, rxn59092; MetaCyc RXN-23278
O2 + Anandamide => (12S)-hydroperoxyandamide
  unnamed reaction, rxn59093; MetaCyc RXN-20572
NADP + 31-norcycloartenol <=> NADPH + H+ + 31-norcycloartenone
  unnamed reaction, rxn59094; MetaCyc RXN-21831
Multi-methyl-branched acyl-CoA + ETF-Oxidized <=> ETF-Reduced + a (2E)-2-methyl-2-enoyl-CoA
  unnamed reaction, rxn59095; MetaCyc RXN-21754
ADP-D-glycero-D-manno-heptose + alpha-Hep-(1->3)-alpha-Hep-(1->5)-tetra-acylated lipid A (H. pylori) <=> ADP + H+ + alpha-D,D-Hep-(1->2)-alpha-L,D-Hep-(1->3)-alpha-L,D-Hep-(1->5)-tetra-acylated lipid A (H. pylori)
  unnamed reaction, rxn59096; MetaCyc RXN2DNV-15
CMP-KDO + lipid IVA (P. gingivalis) => CMP + H+ + alpha-Kdo-(2->6)-lipid IVA (P. gingivalis)
  unnamed reaction, rxn59097; MetaCyc RXN-22248
O2 + fructoseglycine => H2O2 + H+ + 2-[(E)-[(3S,4R,5R)-3,4,5,6-tetrahydroxy-2-oxohexylidene]amino]acetate
  unnamed reaction, rxn59098; MetaCyc RXN-22779
UDPglucuronate + alpha-D-Gal-(1->6)-alpha-D-Man-(1->2)-alpha-D-Man-(1->3)-alpha-D-GalNAc-PP-Und <=> UDP + H+ + beta-D-GlcA-(1->4)-alpha-D-Gal-(1->6)-alpha-D-Man-(1->2)-alpha-D-Man-(1->3)-alpha-D-GalNAc-PP-Und
  unnamed reaction, rxn59099; dG'0 -1.3 +/- 0.6 kcal/mol (eQuilibrator); MetaCyc RXN-22169
3beta-Hydroxy-4beta-methyl-5alpha-cholest-7-ene-4alpha-carboxylate + NAD-P-OR-NOP <=> CO2 + NADH-P-OR-NOP + 4beta-methyl-5alpha-cholest-7-en-3-one
  unnamed reaction, rxn59100; MetaCyc RXN-20095
ATP + NAD <=> ADP + H+ + 3'-NADP+
  unnamed reaction, rxn59101; dG'0 -1.9 +/- 0.5 kcal/mol (eQuilibrator); MetaCyc RXN-22703
2 NADPH + O2 + 3 H+ + 4'-methoxyviridicatin => H2O + 2 NADP + yaequinolone A2
  unnamed reaction, rxn59102; MetaCyc RXN-23349
GDP-L-colitose + beta-D-galactosyl-[1->3]-N-acetyl-beta-D-glucosaminyl-[1->3]-alpha-D-galactosyl-[1->3]-N-acetyl-D-galactosamine <=> GDP + H+ + alpha-L-Col-(1->2)-beta-D-Gal-(1->3)-beta-D-GlcNAc-(1->3)-alpha-D-Gal-(1->3)-GalNAc-PP-Und
  unnamed reaction, rxn59103; dG'0 -2.1 +/- 0.6 kcal/mol (eQuilibrator); MetaCyc RXN-17515
S-Adenosyl-L-methionine + an [sRNA]-3'-end ribonucleotide <=> S-Adenosyl-homocysteine + H+ + an [sRNA]-3'-end 2'-O-methylated ribonucleotide
  unnamed reaction, rxn59104; MetaCyc RXN-23262
O2 + (S,S)-2-(C-substituted-aminomethyl)-4-acyl-2-oxazoline residue <=> H2O2 + (S)-2-(C-substituted-aminomethyl)-4-acyl-1,3-oxazole residue
  unnamed reaction, rxn59105; MetaCyc RXN-21187
H2O + 2-[(3Z)-indol-3-ylidene]acetate => indole-3-glycolate
  unnamed reaction, rxn59106; MetaCyc RXN-21807
O2 + H+ + 1-Naphthol + NADH-P-OR-NOP <=> H2O + 1,2-Naphthalenediol + NAD-P-OR-NOP
  unnamed reaction, rxn59107; MetaCyc RXN-21086
H2O + ATP + RH + Co2-MttC-Proteins <=> ADP + Phosphate + 2 H+ + Acceptor + MttC-Proteins
  unnamed reaction, rxn59108; MetaCyc RXN-12917; not balanced as written (CPDFORMERROR)
UDP-2-N-[(3R)-3-hydroxydodecanoyl]-3-N-[(3R)-3-hydroxyhexanoyl]-alpha-3-amino-3-deoxy-D-glucosamine + lipid X (Brucella) <=> UDP + H+ + dephospho-lipid IVA (Brucella)
  unnamed reaction, rxn59109; dG'0 -3.6 +/- 0.5 kcal/mol (eQuilibrator); MetaCyc RXN2B4Q-52
UDP-N-acetyl-beta-L-fucosamine + alpha-L-FucNAc-(1->3)-alpha-D-GlcNAc-PP-Und <=> UDP + H+ + alpha-L-FucNAc-(1->3)-alpha-L-FucNAc-(1->3)-alpha-D-GlcNAc-PP-Und
  unnamed reaction, rxn59110; dG'0 -2.1 +/- 0.5 kcal/mol (eQuilibrator); MetaCyc RXN-22225
O2 + Reduced flavin + 4-(1-methyl-2-pyrrolidinyl)-3-oxobutanoate <=> H2O + H+ + Flavin + 4-[1-methyl-2-(5-hydroxy)pyrrolidinyl]-3-oxobutanoate
  unnamed reaction, rxn59111; MetaCyc RXN-22761
2 Undecaprenyl-diphospho N-acetylglucosamine-N-acetylmannosaminuronate-N-acetamido-4,6-dideoxy-D-galactose <=> H+ + Bactoprenyl diphosphate + enterobacterial common antigen
  unnamed reaction, rxn59112; MetaCyc RXN-22149; not balanced as written (MI:C:24/H:35/N:3/O:15/R:1|CI:-1)
H2O + Double-Stranded-DNA-with-5-CC-3s <=> H+ + a double stranded DNA containing a nicked CC motif
  unnamed reaction, rxn59113; MetaCyc 3.1.21.6-RXN
3-Hydroxypropanal <=> H2O + Propenal
  unnamed reaction, rxn59114; dG'0 0.7 +/- 0.5 kcal/mol (eQuilibrator); MetaCyc RXN-20078
isochorismoyl-L-glutamate => SALC + N-pyruvoyl-L-glutamate
  unnamed reaction, rxn59115; MetaCyc RXN-22684
H+ + microcin C intermediate 5 => CO2 + Microcin C
  unnamed reaction, rxn59116; MetaCyc RXN-23330
2 Geranylgeranyl diphosphate + a protein that ends with an XXCC sequence <=> 2 PPi
  unnamed reaction, rxn59117; MetaCyc RXN-19995; not balanced as written (MI:C:-52/H:-81/N:-5/O:-6/R:-4/S:-2)
S-Adenosyl-L-methionine + dTDP-4-oxo-L-rhamnose <=> S-Adenosyl-homocysteine + H+ + dTDP-4-dehydro-3-methyl-beta-L-rhamnose
  unnamed reaction, rxn59118; MetaCyc RXN-23238
H2O + 1-octadecanoyl-2-(5Z,8Z,11Z,14Z)-eicosatetraenoyl-sn-glycero-3-phospho-1D-myo-inositol 4,5-bisphosphate => H+ + ocdca + 2-arachidonoyl-sn-glycero-3-phospho-D-myo-inositol 4,5-bisphosphate
  unnamed reaction, rxn59119; dG'0 -5.7 +/- 0.6 kcal/mol (eQuilibrator); MetaCyc RXN-20539
O2 + Reduced flavin + 4alpha,14alpha-dimethyl-cholesta-8-enol <=> H2O + H+ + Flavin + 4alpha-hydroxymethyl-14alpha-methyl-cholesta-8-enol
  unnamed reaction, rxn59120; MetaCyc RXN-21168
Propionyl-CoA + Multi-methyl-branched acyl-CoA <=> CoA + a short-chain 2-methyl-3-oxoacyl-CoA
  unnamed reaction, rxn59121; MetaCyc RXN-21785; not balanced as written (MI:C:-3/H:-6)
L-1-PHOSPHATIDYL-ETHANOLAMINE + alpha-D-Kdo-(2->4)-alpha-D-Kdo-(2->6)-dephospho-lipid A (H. pylori) <=> 1,2-Diacyl-sn-glycerol + alpha-D-Kdo-(2->4)-alpha-D-Kdo-(2->6)-1-PEtN-lipid A (H. pylori)
  unnamed reaction, rxn59122; MetaCyc RXN2DNV-9
atrochrysone => H2O + 1,3,8-Trihydroxy-6-methylanthrone
  unnamed reaction, rxn59123; MetaCyc RXN-21590
2 alpha-D-Qui3NAc-(1->3)-alpha-L-Rha-(1->4)-beta-D-Gal-(1->3)-alpha-D-GalNAc-PP-Und <=> H+ + Bactoprenyl diphosphate + Escherichia coli serotype O:71/Salmonella enterica serotype O:28ac pre-O antigen
  unnamed reaction, rxn59124; MetaCyc RXN-22209; not balanced as written (MI:C:28/H:45/N:2/O:18/R:1)
UDP-GalNAc + alpha-L-Rha-(1->4)-alpha-D-GlcNAc-(1->4)-beta-D-Gal-(1->3)-GalNAc-PP-Und <=> UDP + H+ + beta-D-GalNAc-(1->3)-alpha-L-Rha-(1->4)-alpha-D-GlcNAc-(1->4)-beta-D-Gal-(1->3)-GalNAc-PP-Und
  unnamed reaction, rxn59125; dG'0 -2.1 +/- 0.5 kcal/mol (eQuilibrator); MetaCyc RXN-22127
alpha-D-Galactose <=> D-Tagatose
  unnamed reaction, rxn59126; dG'0 0.6 +/- 0.6 kcal/mol (openTECR); MetaCyc RXN-22738
H2O + L-Fucono-1,5-lactone <=> H+ + L-Fuconate
  unnamed reaction, rxn59127; dG'0 -4.3 +/- 0.6 kcal/mol (eQuilibrator); MetaCyc RXN-22640
Deoxy-Ribonucleoside-Triphosphates + Single-Stranded-DNAs <=> PPi + ssDNA/pppN(pdN)n-1 hybrid
  unnamed reaction, rxn59128; MetaCyc RXN-20059; not balanced as written (MI:C:10/H:15/O:17/P:4/R:2|CI:-5)
NADH + O2 + H+ + 3-hydroxydibenzofuran => NAD + 2,2',3,4'-tetrahydroxybiphenyl
  unnamed reaction, rxn59129; MetaCyc RXN-23304
NADP + solasod-3-one <=> NADPH + H+ + solasod-4-en-3-one
  unnamed reaction, rxn59130; MetaCyc RXN-20587
H2O + DIBP => H+ + Isobutyl alcohol + monoisobutyl phthalate
  unnamed reaction, rxn59131; dG'0 -5.7 +/- 0.6 kcal/mol (eQuilibrator); MetaCyc RXN-23211
H2O + a 1-acyl-2-arachidonoyl-sn-glycero-3-phospho-D-myo-inositol 4,5-bisphosphate <=> Fatty-Acids + 2-arachidonoyl-sn-glycero-3-phospho-D-myo-inositol 4,5-bisphosphate
  unnamed reaction, rxn59132; MetaCyc RXN-20521
H+ + DMSO + NADH-P-OR-NOP <=> H2O + Methyl sulfide + NAD-P-OR-NOP
  unnamed reaction, rxn59133; MetaCyc RXN-9739
2 H2O + precolibactin 1491 => unstable precolibactin intermediate + 2 N-myristoyl-D-asparagine
  unnamed reaction, rxn59134; MetaCyc RXN-21152
Vaccenoyl-Lipid <=> a [phospholipid]-trans-vaccenate
  unnamed reaction, rxn59135; MetaCyc RXN-21044
H2O + Acceptor + ferroheme i <=> Donor-H2 + hydroxyferroheme i
  unnamed reaction, rxn59136; MetaCyc RXN-18430; not balanced as written (CPDFORMERROR)
Pentanoyl-CoA + ETF-Oxidized <=> Pent-2-enoyl-CoA + ETF-Reduced
  unnamed reaction, rxn59137; MetaCyc RXN-21769
UDP-D-galactopyranose + alpha-D-GlcNAc-(1->2)-[alpha-D,D-Hep-(1->3)]3-alpha-D-Glu-(1->3)-[alpha-D-Glu-(1->6)]3-alpha-D,D-Hep-(1->3)-beta-L-Fuc-(1->3)-alpha-D-GlcNAc-diphospho-ditrans,octacis-undecaprenol <=> UDP + H+ + beta-D-Gal-(1->4)-alpha-D-GlcNAc-(1->2)-[alpha-D,D-Hep-(1->3)]3-alpha-D-Glu-(1->3)-[alpha-D-Glu-(1->6)]3-alpha-D,D-Hep-(1->3)-beta-L-Fuc-(1->3)-alpha-D-GlcNAc-diphospho-ditrans,octacis-undecaprenol
  unnamed reaction, rxn59138; dG'0 -1.5 +/- 0.5 kcal/mol (eQuilibrator); MetaCyc RXN2DNV-27
H2O + Aspartame <=> H+ + Methanol + Asp-Phe
  unnamed reaction, rxn59139; MetaCyc RXN-21569
UDP-D-galactopyranose + beta-D-Gal-(1->4)-[beta-D-GlcNAc-(1->2)]-beta-D-Glc-(1->3)-alpha-D-GalNAc-PP-Und <=> UDP + H+ + beta-D-Gal-(1->4)-beta-D-Gal-(1->4)-[beta-D-GlcNAc-(1->2)]-beta-D-Glc-(1->3)-alpha-D-GalNAc-PP-Und
  unnamed reaction, rxn59140; dG'0 -1.5 +/- 0.5 kcal/mol (eQuilibrator); MetaCyc RXN-22187
H+ + 1-Methylpyrrolinium + 4-(1-methyl-2-pyrrolidinyl)-3-oxobutanoate => CO2 + cuscohygrine
  unnamed reaction, rxn59141; MetaCyc RXN-22719
H2O + a [28S-rRNA]-3'-adenosine-2',3'-cyclophosphate <=> H+ + a [28S-rRNA]-3'-adenosine-3'-phosphate
  unnamed reaction, rxn59142; MetaCyc RXN-20033
H2O + 3-deoxy-L-glycero-tetronate => H+ + (2R)-2,4-dihydroxybutanoate
  unnamed reaction, rxn59143; MetaCyc RXN-23275
H2O + 12(S)-HETE => 2 GSH + 12(S)-HPETE
  unnamed reaction, rxn59144; MetaCyc RXN-20569; not balanced as written (MI:C:-20/H:-30/N:-6/O:-12/S:-2|CI:2)
PPi + (L-asparaginyl)adenylate => ATP + L-Asparagine
  unnamed reaction, rxn59154; MetaCyc RXN-21104
H2O + Copalyl diphosphate <=> PPi + (16R)-ent-kauran-16-ol
  unnamed reaction, rxn59161; MetaCyc RXN-21750
H2O + alpha-D-Kdo-(2->6)-4'-dephospho-1-PEtN-lipid A (H. pylori) => H+ + alpha-D-Kdo-(2->6)-tetra-acylated lipid A (H. pylori) + (3R)-3-(tetradecanoyloxy)octadecanoate
  unnamed reaction, rxn59164; dG'0 -7.2 +/- 0.6 kcal/mol (eQuilibrator); MetaCyc RXN2DNV-12
beta-D-mannosyl-(1->4)-beta-D-glucuronosyl-(1->2)-alpha-D-mannosyl-(1->3)-[xanthan polymer backbone] <=> D-Mannose + beta-D-mannosyl-(1->4)-beta-D-glucuronosyl-(1->2)-alpha-D-mannosyl-(1->3)-[xanthan polymer backbone]
  unnamed reaction, rxn59171; MetaCyc 4.2.2.12-RXN
a branched malto-oligosaccharide <=> a branched isomalto/malto-polysaccharide
  unnamed reaction, rxn59184; MetaCyc RXN-23256; not balanced as written (CPDFORMERROR)
H2O + an N-(arachidonoyl)ethanolamine plasmalogen <=> H+ + Anandamide + a 2-acyl-1-Z-alk-1-enyl-sn-glycerol 3-phosphoate
  unnamed reaction, rxn59186; MetaCyc RXN-20553
2 S-Adenosyl-L-methionine + Cytochrome-c-arginines + Donor-H2 <=> S-Adenosyl-homocysteine + L-Methionine + 2 H+ + 5'-Deoxyadenosine + Acceptor + a [methyl coenzyme-M reductase]-(5S)-C-methyl-L-arginine
  unnamed reaction, rxn59194; MetaCyc RXN-21081; not balanced as written (CPDFORMERROR)
GDP-N-formyl-alpha-D-perosamine + alpha-D-Rha4NFo-(1->2)-alpha-D-Rha4NFo-(1->3)-alpha-D-Man-(1->3)-alpha-D-Man-(1->3)-beta-D-QuiNAc-PP-Und <=> GDP + H+ + Brucella abortus O antigen (A form)
  unnamed reaction, rxn59204; MetaCyc RXN2B4Q-47; not balanced as written (MI:C:28/H:43/N:4/O:16/R:1)
UDP-N-acetylglucosamine + alpha-D-Glc-(1->2)-beta-D-Glc-(1->3)-alpha-D-GlcNAc-PP-Und <=> H+ + UMP + alpha-D-GlcNAc-(1->P->6)-alpha-D-Glc-(1->2)-beta-D-Glc-(1->3)-alpha-D-GlcNAc-PP-Und
  unnamed reaction, rxn59211; MetaCyc RXN-22145
O2 + 2-Oxoglutarate + a (3R)-3-{[carboxy(hydroxy)methyl]amino}fatty acid <=> 2 H2O + 2 CO2 + Succinate + a (3R)-3-isocyanyl-fatty acid
  unnamed reaction, rxn59217; MetaCyc RXN-22674
21-epi-vomilenine <=> Vomilenine
  unnamed reaction, rxn59223; MetaCyc RXN-19992
H+ + Reduced-Factor-F420 + (2S)-4-propylidene-2,3-dihydropyrrole-2-carboxylate <=> Oxidized-Factor-F420 + (2S)-4-propylidenepyrrolidine-2-carboxylate
  unnamed reaction, rxn59228; MetaCyc RXN-23231
H2O + a 1-acyl-2-(5Z,8Z,11Z,14Z)-eicosatetraenoyl-sn-glycero-3-phosphate <=> Phosphate + an 1-acyl-2-arachidonoyl-sn-glycerol
  unnamed reaction, rxn59230; MetaCyc RXN-20535
H2O + Protein-N-acetyl-D-glucosamin-L-serine <=> N-Acetyl-D-glucosamine + Protein-L-serines
  unnamed reaction, rxn59233; MetaCyc RXN-11892
Bactoprenyl diphosphate + core oligosaccharide-lipid A (E. coli K-12 core type) (no GlcNAc) <=> di-trans,poly-cis-Undecaprenyl phosphate + lipid A-core 1-diphosphate
  unnamed reaction, rxn59238; dG'0 -2.1 +/- 0.0 kcal/mol (eQuilibrator); MetaCyc RXN0-5383
H2O + ATP + RH + a [Co(II) methanethiol-specific corrinoid protein] <=> ADP + Phosphate + 2 H+ + Acceptor + MtsB-Proteins
  unnamed reaction, rxn59242; MetaCyc RXN-21061; not balanced as written (CPDFORMERROR)
core oligosaccharide-lipid A (Salmonella typhimurium) + Salmonella enterica serotype O:4 (B1) O antigen <=> H+ + Bactoprenyl diphosphate + Salmonella LT2 LPS
  O-antigen ligase, rxn59250; MetaCyc RXN1R65-45
2 alpha-Neu5Ac-(2->3)-[alpha-D-Gal-(1->2)]-beta-D-Glc-(1->3)-alpha-D-GlcNAc-PP-Und <=> H+ + Bactoprenyl diphosphate + Escherichia coli serotype O:56 O antigen
  unnamed reaction, rxn59256; MetaCyc RXN-22124; not balanced as written (MI:C:31/H:48/N:2/O:23/R:1|CI:-1)
NADP + beta-L-fucopyranose <=> NADPH + H+ + L-Fucono-1,5-lactone
  unnamed reaction, rxn59262; dG'0 -2.2 +/- 0.5 kcal/mol (eQuilibrator); MetaCyc RXN-22637
dehydrosecodine <=> Tabersonine
  unnamed reaction, rxn59266; MetaCyc RXN-19974
Isobutyryl-CoA + urauchimycin B <=> CoA + antimycin A7a
  unnamed reaction, rxn59270; dG'0 0.2 +/- 0.6 kcal/mol (eQuilibrator); MetaCyc RXN-23208
H2O + an N-linoleoyl-phosphatidylethanolamine <=> H+ + linoleoyl ethanolamide + L-PHOSPHATIDATE
  unnamed reaction, rxn59271; MetaCyc RXN-20518
a [phospholipid] cis-olefinic fatty acid <=> a [phospholipid] trans-olefinic fatty acid
  unnamed reaction, rxn59278; MetaCyc RXN-21041
Molybdate + Adenylated molybdopterin + Acceptor <=> AMP + RH + MoCo (trioxyo)
  unnamed reaction, rxn59283; MetaCyc RXN-21563; not balanced as written (CPDFORMERROR)
3 GDP-mannose + Man3-GlcNAc-PP-undecaprenol <=> 3 GDP + 3 H+ + beta-D-Man-(1->2)-alpha-D-Man-(1->2)-alpha-D-Man-(1->3)-alpha-D-Man-(1->3)-alpha-D-Man-(1->3)-alpha-D-Man-(1->3)-alphaGlcNAc-PP-Und
  unnamed reaction, rxn59296; MetaCyc RXN-22101
H2O + a peptidoglycan with cross-links (L. plantarum) <=> a peptidoglycan cleavage product 2 (L. plantarum) + a peptide cleavage product 1 (L. plantarum)
  unnamed reaction, rxn59301; dG'0 1.4 +/- 0.4 kcal/mol (eQuilibrator); MetaCyc RXN-22614
H2O + Arabinoxylan <=> beta-D-xylosyl-(1->4)-[alpha-L-arabinosyl-(1->3)]-beta-D-xylosyl-(1->4)-D-xylose
  unnamed reaction, rxn59309; MetaCyc RXN-23179; not balanced as written (MI:C:-15/H:-24/O:-13/R:-2)
H+ + 2-Oxobutyrate + Aminated-Amine-Donors <=> (S)-2-Aminobutanoate + Deaminated-Amine-Donors
  unnamed reaction, rxn59315; MetaCyc RXN0-5200; not balanced as written (CI:-1)
NADPH + O2 + H+ + 2-decanone => H2O + NADP + octyl acetate
  unnamed reaction, rxn59317; MetaCyc RXN-21013
ATP + L-glycero-L-galacto-octuluronate <=> ADP + H+ + L-glycero-L-galacto-octuluronate-1-phosphate
  unnamed reaction, rxn59320; dG'0 -3.1 +/- 1.5 kcal/mol (dGPredictor); MetaCyc RXN-21533
UDP-D-galactopyranose + beta-D-Glcl-(1->3)-beta-D-Gal-(1->3)-alpha-D-GalNAc-diphospho-ditrans,octacis-undecaprenol <=> UDP + H+ + beta-D-Gal-(1->6)-beta-D-Glcl-(1->3)-beta-D-Gal-(1->3)-alpha-D-GalNAc-PP-Und
  unnamed reaction, rxn59331; dG'0 -3.0 +/- 0.5 kcal/mol (eQuilibrator); MetaCyc RXN-22080
Farnesylfarnesylgeraniol + 1,4-Dihydroxy-6-naphthoate => PPi + 6-carboxy-2-demethylmenaquinol-8
  unnamed reaction, rxn59336; MetaCyc RXN-22597
2 ETF-Oxidized + L-prolyl-[CloN5 prolyl-carrier protein] <=> H+ + 2 ETF-Reduced + 1H-pyrrole-2-carbonyl-[CloN5 prolyl-carrier protein]
  unnamed reaction, rxn59342; MetaCyc RXN-23158
NADP + 31-norcycloartanol <=> NADPH + H+ + 31-norcycloartanone
  unnamed reaction, rxn59343; MetaCyc RXN-20435
H2O + purpurea glycoside A => D-Glucose + Digitoxin
  unnamed reaction, rxn59352; dG'0 -3.2 +/- 0.4 kcal/mol (eQuilibrator); MetaCyc RXN-20983
(3R)-3,N5-dihydroxy-L-glutamine => H2O + Tricholomic acid
  unnamed reaction, rxn59356; MetaCyc RXN-21517
a peptidoglycan internal segment (E. faecium, tetrapeptide) + a nascent peptidoglycan (E. faecium, tetrapeptide) <=> D-Alanine + a peptidoglycan tetramer with L,D cross-links (L-lys-D-Asn-L-Lys)
  unnamed reaction, rxn59370; MetaCyc RXN-11349
ADP-6''-amino-6''-deoxy-D-glycero-alpha-D-galacto-heptose + 3-N-methyltalamine <=> ADP + H+ + hygromycin C
  unnamed reaction, rxn59373; MetaCyc RXN-23140
(20,21)-dihydro-20-hydroxydigitoxigenin => H2O + Cerberigenin
  unnamed reaction, rxn59375; dG'0 -13.5 +/- 0.7 kcal/mol (eQuilibrator); MetaCyc RXN-20958
Cu2+ + Phytate <=> CuII-phytate
  unnamed reaction, rxn59376; MetaCyc RXN-21551
a CoxE protein + [CoxF]-bound-Cu2+ <=> CoxE-[CoxF-Cu2+]
  unnamed reaction, rxn59377; MetaCyc RXN-21553; not balanced as written (CPDFORMERROR)
17beta-Hydroxy-5alpha-androst-1-en-3-one + Acceptor <=> Donor-H2 + 5alpha-androst-1-ene-3,17-dione
  unnamed reaction, rxn59378; MetaCyc RXN-21496; not balanced as written (CPDFORMERROR)
2 alpha-D-Man-(1->2)-alpha-D-Man-(1->2)-beta-D-Man-(1->3)-GlcNAc-PP-undecaprenol <=> H+ + Bactoprenyl diphosphate + Salmonella enterica serotype O:6,14 O antigen
  unnamed reaction, rxn59379; MetaCyc RXN-22049; not balanced as written (MI:C:26/H:42/N:1/O:20/R:1)
O2 + Reduced flavin + O4,O5--dimethylthujaplicatin <=> 2 H2O + H+ + Dihydroanhydropodorhizol + Flavin
  yatein synthase, rxn59380; MetaCyc RXN-16343
CTP + H+ + 2,3-bis-O-geranylfarnesyl-sn-glycerol 1-phosphate <=> PPi + CDP-2,3-bis-O-geranylfarnesyl-sn-glycerol
  unnamed reaction, rxn59381; dG'0 -3.0 +/- 0.5 kcal/mol (eQuilibrator); MetaCyc RXN-23123
NADP + H+ + Rifamycin B <=> NADPH + Rifamycin O
  unnamed reaction, rxn59382; MetaCyc RXN-9612
a mature peptidoglycan (meso-diaminopimelate containing) <=> GlcNAc-1,6-anhydro-MurNAc-(L-alanyl-gamma-D-glutamyl-meso-2,6-diaminopimeloyl-D-alanine) tetrapeptide + a mature peptidoglycan strand with GlcNAc terminus
  unnamed reaction, rxn59383; MetaCyc RXN-17392
H2O + DNA-N <=> Deoxy-Ribonucleoside-Monophosphates
  unnamed reaction, rxn59384; MetaCyc RXN0-4961; not balanced as written (MI:C:-5/H:-8/O:-9/P:-2/R:-3|CI:1)
ACYL-COA + a sphinga-4,8-dienine <=> CoA + H+ + a (4E)-4-sphinga-4,8-dienine ceramide
  unnamed reaction, rxn59385; MetaCyc RXN-20403
2 ETF-Oxidized + an L-prolyl-[RedO prolyl-carrier protein] <=> H+ + 2 ETF-Reduced + a 1H-pyrrole-2-carbonyl-[RedO prolyl-carrier protein]
  unnamed reaction, rxn59386; MetaCyc RXN1A0-6108
ATP + CoA + 1,17-dioxo-2,3-seco-androstan-3-oate <=> PPi + AMP + 1,17-dioxo-2,3-seco-androstan-3-oyl-CoA
  unnamed reaction, rxn59387; dG'0 -2.8 +/- 0.4 kcal/mol (eQuilibrator); MetaCyc RXN-21477
1,4,5-trihydroxy-delta2,3-protoilludene + orsellinoyl-[pks] <=> Polyketide-ACP-Proteins + melleolide F
  unnamed reaction, rxn59388; MetaCyc RXN-18829
2 alpha-D-Tyv-(1->3)-alpha-D-Man-(1->4)-alpha-L-Rha-(1->3)-alpha-D-Gal-di-trans,octa-cis-undecaprenyl diphosphate <=> H+ + Bactoprenyl diphosphate + Salmonella enterica serotype O:9 O antigen
  unnamed reaction, rxn59389; MetaCyc RXN-22033; not balanced as written (MI:C:24/H:39/O:17/R:1)
O2 + H+ + Caffeine + NADH-P-OR-NOP <=> H2O + Formaldehyde + Theophylline + NAD-P-OR-NOP
  unnamed reaction, rxn59390; MetaCyc RXN-22517
O2 + 2-Oxoglutarate + H+ + Cl- + an (S)-3-hydroxy-3-methylglutaryl-ACPI domain within [CurA pks] <=> H2O + CO2 + Succinate
  unnamed reaction, rxn59391; MetaCyc RXN-23041; not balanced as written (MI:C:-20/Cl:-1/H:-32/N:-3/O:-12/P:-1/R:-2/S:-1|CI:1)
Sphinganine + 30-hydroxytriacontanoyl-CoA <=> CoA + H+ + N-(30-hydroxytriacontanoyl)-sphinganine
  unnamed reaction, rxn59392; dG'0 -6.7 +/- 0.5 kcal/mol (eQuilibrator); MetaCyc RXN-20387
core oligosaccharide-lipid A (E. coli K-12 core type) (no GlcNAc) + 1-hexadecanoyl-2-acyl-sn-glycero-3-phosphoethanolamine <=> 2-ACYL-GPE + a hepta-acylated core oligosaccharide lipid A (E. coli K-12 type)
  unnamed reaction, rxn59393; MetaCyc RXN-20914
NAD + (S)-2,3-dihydroxypropane-1-sulfonate <=> NADH + H+ + (2S)-2-hydroxy-3-oxopropane 1-sulfonate
  unnamed reaction, rxn59394; dG'0 6.9 +/- 0.3 kcal/mol (eQuilibrator); MetaCyc RXN-15299
UDP-xylose + guaiacol O-beta-D-glucopyranoside <=> UDP + H+ + guaiacol O-beta-D-xylopyranosyl-(1->6)-O-beta-D-glucopyranoside
  unnamed reaction, rxn59395; dG'0 -3.8 +/- 0.5 kcal/mol (eQuilibrator); MetaCyc RXN18C3-57
ATP + CoA + 9-methyldecanoate <=> ADP + Phosphate + 9-methyldecanoyl-CoA
  unnamed reaction, rxn59396; dG'0 -0.3 +/- 1.5 kcal/mol (dGPredictor); MetaCyc RXN-21448
UDP-N-acetylglucosamine + galactosyl2-(glucosyl)2-(heptosyl)3-Kdo2-lipid A-bisphosphate (Salmonella typhimurium) <=> UDP + H+ + core oligosaccharide-lipid A (Salmonella typhimurium)
  unnamed reaction, rxn59397; MetaCyc RXN-22502
H2O + RCTR2 <=> Glycine + RCTR3
  unnamed reaction, rxn59398; dG'0 -2.3 +/- 0.6 kcal/mol (eQuilibrator); MetaCyc RXN-23018
O2 + Tetrahydropteridine + 1-Alkyl-sn-glycerol <=> 1-Hydroxyalkyl-sn-glycerol + a 4a-hydroxytetrahydropteridine
  unnamed reaction, rxn59399; MetaCyc GLYCERYL-ETHER-MONOOXYGENASE-RXN; not balanced as written (MI:C:4/H:8/N:1/O:3/R:1)
NAD + 4-O-Methyl-myo-inositol <=> NADH + H+ + 4-O-methyl-D-myo-inosose
  unnamed reaction, rxn59400; dG'0 2.2 +/- 0.4 kcal/mol (eQuilibrator); MetaCyc RXN-20892
Acetyl-CoA + sucrose-3-isobutanoyl-4-isovaleroyl-3'-isovalerate <=> CoA + sucrose-2-acetyl-3-isobutanoyl-4-isovaleroyl-3'-isovalerate
  sucrose-3-isobutanoyl-4-isovalroyl-3'-isovaleroyl-2-acetyltransferase, rxn59401; dG'0 1.7 +/- 0.6 kcal/mol (eQuilibrator); MetaCyc RXN18C3-40
H+ + Adenosine + Halima-5(6),13-dien-15-yl diphosphate => PPi + 1-tuberculosinyladenosine
  unnamed reaction, rxn59402; MetaCyc RXN-21420
H2O + a Galili antigen <=> Galactose + 1,3-beta-D-Galactosyl-N-acetyl-D-glucosaminyl-R
  unnamed reaction, rxn59403; MetaCyc RXN-21995
UDP-2-N,3-O-bis[(3R)-3-hydroxyacyl]-alpha-D-glucosamine + a lipid X <=> UDP + H+ + a lipid A disaccharide
  unnamed reaction, rxn59404; MetaCyc RXN-22484
Adipyl-CoA + ETF-Oxidized <=> ETF-Reduced + trans-2,3-dehydroadipyl-coA
  unnamed reaction, rxn59405; MetaCyc RXN-22997
ATP + CoA + omega-hydroxy-triacontanoate <=> PPi + AMP + 30-hydroxytriacontanoyl-CoA
  unnamed reaction, rxn59406; dG'0 -3.2 +/- 1.6 kcal/mol (dGPredictor); MetaCyc RXN-20354
Isodomoic acid A <=> Domoic acid
  isodomoic acid A isomerization, rxn59407; dG'0 0.8 +/- 0.3 kcal/mol (eQuilibrator); MetaCyc RXN-20872
Sucrose + Isovaleryl-CoA <=> CoA + sucrose mono-4-isovalerate
  sucrose 4-isovaleroyltransferase, rxn59408; MetaCyc RXN18C3-25
11-hydroxycucurbitadienol => (23R)-cucurbit-5-ene-3beta,11alpha,23,25-tetraol
  unnamed reaction, rxn59409; MetaCyc RXN-21600; not balanced as written (MI:H:2/O:2)
mitomycin C => mitomycin A
  unnamed reaction, rxn59410; MetaCyc RXN-20325; not balanced as written (MI:C:-1/H:-1/N:1/O:-1)
NADP + Machiline <=> NADPH + H+ + (4'R)-11'-hydroxy-10'-methoxy-5'-azaspiro[cyclohexane-1,2'-tricyclo[6.3.1.04,12]dodecane]-'(12'),2,5,8',10'-pentaen-4-one
  unnamed reaction, rxn59411; MetaCyc RXN-19231
PGF2a => 2,3,4,5-tetranor-prostaglandin FM
  unnamed reaction, rxn59412; MetaCyc RXN-23404; not balanced as written (MI:C:-4/H:-9/O:2|CI:-1)
3-oxochol-4-en-24-oate => 3-one-23,24-bisnorchol-4-en-22-oate
  unnamed reaction, rxn59413; MetaCyc RXN-21461; not balanced as written (MI:C:-2/H:-4)
AMP + 2 H+ + Sulfite + an oxidized QmoABC electron-transfer protein complex <=> APS + a reduced QmoABC electron-transfer protein complex
  unnamed reaction, rxn59414; MetaCyc ADENYLYLSULFATE-REDUCTASE-RXN; not balanced as written (CPDFORMERROR)
7,8-didehydro-3-methylprostreptovaricin => streptovaricin C
  unnamed reaction, rxn59415; MetaCyc RXN-20275; not balanced as written (MI:C:4/H:5/O:4|CI:1)
GSH + Daconil <=> H+ + Cl- + 4-(glutathion-S-yl)-2,5,6-trichloroisophthalonitril
  unnamed reaction, rxn59416; MetaCyc RXN-22465
4-deoxy-4-sulfo-D-erythrose <=> 4-deoxy-4-sulfo-D-erythrulose
  unnamed reaction, rxn59417; dG'0 -0.5 +/- 0.1 kcal/mol (eQuilibrator); MetaCyc RXN-22971
arsanilate <=> (4-aminophenyl)arsonous acid
  unnamed reaction, rxn59418; MetaCyc RXN-22375; not balanced as written (MI:H:1/O:-1|CI:1)
patellamide C precursor peptide containing thiazole residues <=> Patellamide C
  unnamed reaction, rxn59419; dG'0 0.0 +/- 0.0 kcal/mol (eQuilibrator); MetaCyc RXN-21199
H2O + DNA-Adenines <=> Adenine + DNA-containing-abasic-Sites
  unnamed reaction, rxn59420; MetaCyc RXN0-2661; not balanced as written (MI:C:10/H:14/O:10/P:2/R:2|CI:-2)
1-O-Methyl-myo-inositol <=> (-)-Quebrachitol
  D-bornesitol epimerase, rxn59421; dG'0 0.0 +/- 0.0 kcal/mol (eQuilibrator); MetaCyc RXN-20799
H+ + 3 Donor-H2 + roxarsone (III) <=> 2 H2O + 3 Acceptor + (3-amino-4-hydroxyphenyl)arsonous acid
  unnamed reaction, rxn59422; MetaCyc RXN-22354; not balanced as written (CPDFORMERROR)
2,3-dihydroxypicolinate => Dipicolinate
  unnamed reaction, rxn59423; MetaCyc RXN-20925; not balanced as written (MI:C:-1/H:1|CI:1)
H2O + Tomatine <=> Tomatidine + lycotetraose
  unnamed reaction, rxn59424; dG'0 -3.1 +/- 0.5 kcal/mol (eQuilibrator); MetaCyc RXN18C3-15
O2 + 2 H+ + Diuron + 2 Reduced-ferredoxins <=> H2O + Formaldehyde + 2 Oxidized-ferredoxins + 3-(3,4-dichlorophenyl)-1-methylurea
  unnamed reaction, rxn59425; MetaCyc RXN-21362
H2O + dehydropreakuammicine <=> CO2 + Methanol + norfluorocurarine
  unnamed reaction, rxn59426; MetaCyc RXN-22114
Cholesterol => (3beta,25R)-spirost-5-en-3-ol
  unnamed reaction, rxn59427; MetaCyc RXN-20589; not balanced as written (MI:H:-4/O:2)
2 L-Cysteine => 2 GSH + L-Cystine
  unnamed reaction, rxn59428; MetaCyc 1.8.4.4-RXN; not balanced as written (MI:C:-20/H:-30/N:-6/O:-12/S:-2|CI:2)
dTDP-rhamnose + alpha-L-Rha-(1->4)-alpha-D-Glc-(1->3)-alpha-D-GalNAc-PP-Und <=> H+ + dTDP + alpha-L-Rha-(1->2)-alpha-L-Rha-(1->4)-alpha-D-Glc-(1->3)-alpha-D-GalNAc-PP-Und
  unnamed reaction, rxn59429; dG'0 -4.0 +/- 0.7 kcal/mol (eQuilibrator); MetaCyc RXN-21962
a pre-mycobactin <=> a mycobactin
  unnamed reaction, rxn59430; MetaCyc RXN185E-15; not balanced as written (MI:C:-1/H:-2)
Nitrite + pyrrolomycin C <=> pyrrolomycin G
  unnamed reaction, rxn59431; MetaCyc RXN-22090
6-demethylmitomycin B => carbamoylated 9alpha-mitosane core
  unnamed reaction, rxn59432; MetaCyc RXN-20326; not balanced as written (MI:C:1/H:-2|CI:-2)
L-Glutamate + methanopterin <=> H2O + alpha-glutamyl-methanopterin
  unnamed reaction, rxn59433; dG'0 3.6 +/- 0.8 kcal/mol (eQuilibrator); MetaCyc RXN-22441
Dinoprostone => tetranor-PGEM
  unnamed reaction, rxn59434; MetaCyc RXN-23413; not balanced as written (MI:C:-4/H:-9/O:2|CI:-1)
Androstenedione => 3-one-23,24-bisnorchol-4-en-22-oate
  unnamed reaction, rxn59435; MetaCyc RXN-21462; not balanced as written (MI:C:-3/H:-5/O:-1|CI:1)
3-{[(2S,3S,4S,5R)-2-amino-3,4,6-trihydroxy-5-phosphohexyl]amino}-5-hydroxybenzoyl-[acp] <=> H2O + Phosphate + (4S,6S,7R,8S)-7,10-dihydroxy-8-(hydroxymethyl)-2,5-diazatricyclo[7.4.0.04,6]trideca-1(9),10,12-triene-12-carboxy-[acp]
  unnamed reaction, rxn59436; MetaCyc RXN-20319
Donor-H2 + salinisporamycin A <=> Acceptor + 5,7-dihydroxy-6-methylnaphthalene-1,4-dione + saliniketal A
  unnamed reaction, rxn59437; MetaCyc RXN-20300; not balanced as written (CPDFORMERROR)
O2 + Eicosapentaenoic acid + Donor-H2 <=> H2O + Acceptor + 18-HEPE
  unnamed reaction, rxn59438; MetaCyc RXN-23516; not balanced as written (CPDFORMERROR)
Acceptor + alpha-D-glucosamine + N(delta)-hydroxy-N(omega)-methyl-N(omega)-nitroso-L-citrulline <=> L-Glutamine + H+ + Zanosar + Donor-H2
  unnamed reaction, rxn59439; MetaCyc RXN-22540; not balanced as written (CPDFORMERROR)
GDP-D-alpha-D-lincosamide => GDP-D-alpha-D-octose
  unnamed reaction, rxn59440; MetaCyc RXN-21212; not balanced as written (MI:H:2/N:1/O:-2|CI:1)
Cholate + 7beta-hydroxy-3-oxochol-4-en-24-oyl-CoA <=> Choloyl-CoA + 7beta-hydroxy-3-oxochol-4-enate
  unnamed reaction, rxn59441; dG'0 -0.0 +/- 0.0 kcal/mol (eQuilibrator); MetaCyc RXN-21344
3 Donor-H2 + nitarsone (III) <=> 2 H2O + 3 Acceptor + (4-aminophenyl)arsonous acid
  unnamed reaction, rxn59442; MetaCyc RXN-22356; not balanced as written (CPDFORMERROR)
4 H2O + H+ + Dipicolinate => 2 CO2 + NH3 + Acetate + Propionate
  unnamed reaction, rxn59443; MetaCyc RXN-20926
UDP-glucose + Escherichia coli serotype O:71/Salmonella enterica serotype O:28ac pre-O antigen <=> UDP + H+ + Salmonella enterica serotype O:28ac O antigen
  glucosylation to form Salmonella enterica O:28ac O antigen, rxn59444; MetaCyc RXN-21946; not balanced as written (MI:C:12/H:20/O:10)
2 NADPH + O2 + 2 H+ + norfluorocurarine => H2O + 2 NADP + Wieland-Gumlich aldehyde
  unnamed reaction, rxn59445; MetaCyc RXN-22115
L-2,3-Diaminopropionate => 3-(5-oxoisoxazolin-2-yl)-L-alanine
  unnamed reaction, rxn59446; MetaCyc RXN-20759; not balanced as written (MI:C:-3/O:-2)
NADP + (R)-dihydroglycitein <=> NADPH + 2 H+ + Glycitein
  unnamed reaction, rxn59447; MetaCyc RXN-22412
4 NADPH + 6 H+ + 6 Malonyl-CoA + CPD-12087 + Polyketide-ACP-Proteins + a D-alanyl-[D-alanyl carrier protein] + an S-adenosyl-L-methionine-[ S-adenosyl-L-methionyl-carrier protein] <=> 4 H2O + 4 NADP + 6 CoA + 6 CO2 + S-Adenosyl-homocysteine + 3 [peptidyl-carrier protein] group + leinamycin biosynthesis intermediate 1
  unnamed reaction, rxn59448; MetaCyc RXN-22921; not balanced as written (CPDFORMERROR)
pyrrolomycin G <=> pyrrolomycin B
  unnamed reaction, rxn59449; MetaCyc RXN-22094; not balanced as written (MI:H:1/O:-1|CI:1)
pederin precursor => pseudopederin
  unnamed reaction, rxn59450; MetaCyc RXN-20491; not balanced as written (MI:C:3/H:6/O:2)
NADP + (11R)-dihydroartemisinic alcohol <=> NADPH + H+ + (11R)-dihydroartemisinic aldehyde
  unnamed reaction, rxn59451; dG'0 6.9 +/- 0.3 kcal/mol (eQuilibrator); MetaCyc RXN-20255
O2 + Eicosapentaenoic acid + Reduced flavin <=> H2O + H+ + Flavin + 14,15-epoxy-(5Z,8Z,11Z,17Z)-eicosatetraenoate
  unnamed reaction, rxn59452; MetaCyc RXN-23494
Linoleate => trans-EKODE-(E)-Ib
  unnamed reaction, rxn59453; MetaCyc RXN-23466; not balanced as written (MI:H:-2/O:2)
2,5-seco-3,4-dinorandrost-1,5,17-trione => 3-[(3aS,4S,7aS)-7a-Methyl-1,5-dioxo-octahydro-1H-inden-4-yl]propanoate
  unnamed reaction, rxn59454; MetaCyc RXN-21479; not balanced as written (MI:C:-4/H:-7/O:1|CI:-1)
carbamoylated 9beta-mitosane core => 6-demethylmitomycin A
  unnamed reaction, rxn59455; MetaCyc RXN-20320; not balanced as written (MI:C:1/H:-2|CI:-2)